OptFlux repository model iOD907: Butanoate metabolism and Carbon fixation pathways in prokaryotes and Fatty acid metabolism and Lysine degradation and Tryptophan metabolism
Organism: Kluyveromyces lactis NRRL Y-1140
1 reaction and 2 genes.

1. R01975 C3 ((S)-3-Hydroxybutanoyl-CoA+NAD+<=>Acetoacetyl-CoA+NADH+H+), EC 1.1.1.35
   C01144 (S)-3-Hydroxybutanoyl-CoA + C00003 NAD+ ⇌ C00332 Acetoacetyl-CoA + C00004 NADH + C00080 H+  (cytoplasmic)
   Genes: FOX2_KLULA_KLLA0E13817g or IFA38_KLLA0B09812g